Ligand: Dobutamine
Organism: Homo sapiens

Receptors in cell-cell communication lists:
ADRA1A (Alpha-1A adrenergic receptor): listed by MetaLinksDB; metabolite binding; score 395
ADRA1B (Alpha-1B adrenergic receptor): listed by MetaLinksDB; metabolite binding; score 448
ADRA1D (Alpha-1D adrenergic receptor): listed by MetaLinksDB; metabolite binding; score 723
ADRB1 (Beta-1 adrenergic receptor): listed by MetaLinksDB; metabolite binding; score 934; metabolite activation
ADRB2 (Beta-2 adrenergic receptor): listed by MetaLinksDB; metabolite binding; score 878; score 877; metabolite activation
DRD3 (Dopamine receptor D3): listed by MetaLinksDB; metabolite binding; score 253
HTR2C (5-hydroxytryptamine receptor 2C): listed by MetaLinksDB; metabolite binding; score 373
KCNH2 (Voltage-gated inwardly rectifying potassium channel KCNH2): listed by MetaLinksDB; metabolite inhibition; score 700